Tangier disease
KEGG disease H00159
Category: Inherited metabolic disorder

Tangier disease is an autosomal recessive disorder caused by mutation of ABCA1 gene leading to the accumulation of cholesterol in tissue macrophages and prevalent atherosclerosis.

[Genes]
  ABCA1 (ATP binding cassette subfamily A member 1)

[Pathways]
  Cholesterol metabolism (hsa04979)
  Fat digestion and absorption (hsa04975)
  Efferocytosis (hsa04148)

[Networks]
  Efferocytosis (nt06535)

[Parent group]
  Hypoalphalipoproteinemia

[Classification]
  Human diseases in ICD-11 classification > 05 Endocrine, nutritional or metabolic diseases > Metabolic disorders > Disorders of lipoprotein metabolism or certain specified lipidaemias > 5C81  Hypolipoproteinaemia
  Pathway-based classification of diseases > Cellular process > nt06535  Efferocytosis

[Cross-references]
  ICD-11: 5C81.0
  MeSH: D013631
  OMIM: 205400

[References]
  Nofer JR and Remaley AT. Tangier disease: still more questions than answers. Cell Mol Life Sci 62:2150-60 (2005) doi:10.1007/s00018-005-5125-0
  Oram JF. Molecular basis of cholesterol homeostasis: lessons from Tangier disease and ABCA1. Trends Mol Med 8:168-73 (2002) doi:10.1016/S1471-4914(02)02289-X
  Oram JF. Tangier disease and ABCA1. Biochim Biophys Acta 1529:321-30 (2000) doi:10.1016/S1388-1981(00)00157-8
